Organism: Homo sapiens
Source: PhosphoSitePlus regulatory sites

Modified sites with a known effect (1):
- S328 phosphorylation: TPLSQLAsGRRDPRA | function: receptor desensitization, altered | note: S328A mutant had markedly reduced level of desensitization | PMID 9722557

Protein: PTGIR (prostaglandin I2 receptor)
Protein type: GPCR, family 1; Membrane protein, integral; Membrane protein, multi-pass; Receptor, GPCR
UniProt: P43119
